Organism: Homo sapiens

Regulation collected from pathway and interaction resources:
1. YY1 (Transcriptional repressor protein YY1) induces transcription of [this gene product] [ExTRI, GEREDB, NTNU.Curated, TRRUST, DoRothEA confidence D; PMID 18068135, 18458536, 19068137]
2. TP53 (Cellular tumor antigen p53) induces transcription of [this gene product] [GEREDB, RegNetwork, TFactS, TRED, DoRothEA confidence A; PMID 11679586]
3. Transcription factors without a cited paper, each regulates transcription of [this gene product]: E2F1 [PAZAR, RegNetwork, TRED, DoRothEA confidence A]
4. Binding partners, no direction known: SIAH1 [HPRD, Lit-BM-17, SPIKE; PMID 10681424, 16713569]; SIAH2 [HPRD, Lit-BM-17, SPIKE; PMID 10681424, 16713569]; TRAF2 [CancerCellMap, HPRD, Lit-BM-17, NetPath, SPIKE, Wang; PMID 9500555]; USP7 [HPRD, SPIKE; PMID 16713569]

Intercellular roles and location: intracellular
NetPath pathways: Tumor necrosis factor (TNF) alpha

Target: PEG3
Identifier: Q9GZU2
Protein name: Paternally-expressed gene 3 protein